Schematic of microRNA networks affected by HIV virus
MicroRNAs and Exosomes: Key players in HIV pathogenesis. Javid Sadri Nahand, et al. HIV Med. ;21(4):246-278. PMC7069804, F2

(1) Up-regulation of miR-221 & 222 blocks CD4 receptor and inhibits entry of virus into the cell. (2) Up-regulation of miR-128 represses nuclear import of the virus. (3) Down regulation of miR-34a enhances release of virus and increases vpu activity. (4) Up-regulation of miR-20a decreases tat activity, inhibits binding of pur α to the LTR promoter, and represses virus replication in monocytes. (5) Up-regulation of miR-223 represses nef, vpr and blocks apoptosis in non-infected CD4 T-cells; miR-n367 decreases nef protein and virus virulence. (6) Down-regulation of miR-29 a/b increases cdc42 expression and promotes apoptosis in CD4 T-cells, (7) Up-regulation of miR-H3 interacts with the tata box in 5́ LTR, enhances promoter activity and increases RNA transcription and protein expression. (8) Up-regulation of miR-TaR3p decreases virus replication via targeting the TaR element in the 5́ LTR. (9) Up-regulation of miR-155 maintains the virus in the latent phase and reduces Nf-κβ signaling pathway

Possible Homo sapiens genes, matched automatically to the figure's text: CD4, TNPO3, CDC42
Possible Mus musculus genes, matched automatically to the figure's text: gp, Cd4, Tnpo3, Cdc42
